Ortholog: Ackermannviridae DNA polymerase
KEGG ortholog K26612
Symbol: pol
